Reaction: G13093 + CDP-ribitol <=> G13094 + CMP
KEGG reaction R12295

Equation
G13093 + CDP-ribitol <=> G13094 + CMP

Compounds
  CDP-ribitol (C00789, C14H25N3O15P2)

Pathways
  Mannose type O-glycan biosynthesis (map00515)
  Metabolic pathways (map01100)

Modules
  O-glycan biosynthesis, mannose type (core M3) (M00872)

Enzymes
  (EC 2.7.8.-)

Orthologs
  fukutin-related protein (FKRP, K19873): human FKRP

Cross-references
  RHEA: 39870
